Reaction: trans,octacis-decaprenylphospho-beta-D-arabinofuranose:NAD+ 2-oxidoreductase
KEGG reaction R10113

[Equation]
trans,octacis-Decaprenylphospho-beta-D-arabinofuranose + NAD+ <=> trans,octacis-Decaprenylphospho-beta-D-erythro-pentofuranosid-2-ulose + NADH + H+

[Compounds]
* NAD+ (C00003, C21H28N7O14P2)
* NADH (C00004, C21H29N7O14P2)
* H+ (C00080, H)
* trans,octacis-Decaprenylphospho-beta-D-erythro-pentofuranosid-2-ulose (C20369, C55H89O8P)
* trans,octacis-Decaprenylphospho-beta-D-arabinofuranose (C20370, C55H91O8P)

[Substrate-product pairs]
* NAD+ / NADH (RC00001)
* trans,octacis-Decaprenylphospho-beta-D-erythro-pentofuranosid-2-ulose / trans,octacis-Decaprenylphospho-beta-D-arabinofuranose (RC00182)

[Enzymes]
* decaprenylphospho-beta-D-erythro-pentofuranosid-2-ulose 2-reductase (EC 1.1.1.333)

[Cross-references]
* RHEA: 33898
